ModelSEED biochemistry: compounds

Strigol (cpd06086): formula C19H22O6, charge 0, mass 346.0; SMILES CC1=C[C@H](O/C=C2/C(=O)O[C@@H]3C4=C(C[C@H]23)[C@@H](O)CCC4(C)C)OC1=O; InChIKey VOFXXOPWCBSPAA-KCNJUGRMSA-N; synonyms (+)-strigol; KEGG C09190; MetaCyc CPD-14655; reaction: 5-Deoxystrigol => Strigol (rxn15894)
Fruticosonine (cpd06087): formula C20H29N2O, charge 1, mass 313.0; SMILES C[C@@H]1CC[C@@H](C(C)(C)[NH2+]CCc2c[nH]c3ccccc23)CC1=O; InChIKey YKGQTGZOJCRHNO-GDBMZVCRSA-O; KEGG C09191
Synaptolepis factor K1 (cpd06088): formula C36H54O8, charge 0, mass 614.0; SMILES C=C(C)[C@]12C[C@@H](C)[C@@]34OC5(/C=C\CCCCCCCCCCCCC[C@H]6[C@H](C)C(=O)[C@@](O)([C@H](O)[C@@]7(CO)O[C@H]7[C@H]3[C@H]1O5)[C@@H]64)O2; InChIKey WMCDWPXXDIUVBI-VUJIPGEVSA-N; KEGG C09192
Gabunamine (cpd06089): formula C42H52N4O5, charge 2, mass 692.0; SMILES C/C=C1/C[NH2+][C@@H]2Cc3c([nH]c4ccccc34)[C@@H](c3cc4c5c([nH]c4cc3OC)[C@]3(C(=O)OC)C[C@@H]4C[C@H](CC)[C@@H]3[NH+](CC5)C4)C[C@@H]1C2C(=O)OC; InChIKey PIUQMWWFBLVDEE-WNZMBYOVSA-P; KEGG C09193
Taxodione (cpd06090): formula C20H26O3, charge 0, mass 313.0; SMILES C=C(C)c1cc2c(c(O)c1O)[C@@]1(C)CCCC(C)(C)[C@@H]1C(=O)C2; InChIKey OEHPICMOPOSKGD-AZUAARDMSA-N; KEGG C09194
Gabunine (cpd06091): formula C42H52N4O5, charge 2, mass 692.0; SMILES C/C=C1/C[NH2+][C@@H]2Cc3c([nH]c4ccccc34)[C@@H](c3cc4[nH]c5c(c4cc3OC)CC[NH+]3C[C@H]4C[C@H](CC)[C@H]3[C@@]5(C(=O)OC)C4)C[C@@H]1C2C(=O)OC; InChIKey XVSWNFDALFLWFM-WNZMBYOVSA-P; KEGG C09195
Taxodone (cpd06092): formula C20H28O3, charge 0, mass 315.0; SMILES C=C(C)c1cc2c(c(O)c1O)[C@@]1(C)CCCC(C)(C)[C@@H]1[C@@H](O)C2; InChIKey KAJHMXDTHDJYEA-ADLFWFRXSA-N; synonyms 6,11-Dihydroxyabieta-7,9(11),13-trien-12-one; KEGG C09196
Geissoschizoline (cpd06093): formula C19H27N2O, charge 1, mass 298.0; SMILES CC[C@@H]1C[NH+]2CC[C@]34c5ccccc5N[C@H]3[C@@H](CO)[C@H]1C[C@H]24; InChIKey FAQGZHFLASTWAV-RWANUPMISA-O; synonyms (16alpha)-Curan-17-ol; KEGG C09197
Terpenoid EA-I (cpd06094): formula C30H40O8, charge 0, mass 528.0; SMILES C=C(C)[C@]12C[C@@H](C)[C@@]34OC(/C=C/C=C/CCCCC)(O[C@@H]1[C@@H]3[C@@H]1O[C@]1(CO)[C@@H](O)[C@]1(O)C(=O)C(C)=C[C@H]14)O2; InChIKey CZCPFHFUOUQBDL-NBYZGKQKSA-N; synonyms 22,23,24,25-Tetradehydro-simplexin; Excoecariatoxin; Simplexin, 22,23,24,25-tetradehydro-; KEGG C09198
Geissospermine (cpd06095): formula C40H49N4O3, charge 1, mass 632.0; SMILES C/C=C1/CN2CCc3c([nH]c4ccccc34)[C@@H]2C[C@@H]1[C@@H](C(=O)OC)[C@@H]1OC[C@H]2[C@H]3C[C@@H]4[NH+](CC[C@@]45c4ccccc4N1[C@@H]25)C[C@H]3CC; InChIKey ISDWYSGTYITCHG-OCNKQYNFSA-O; KEGG C09200
Tinyatoxin (cpd06096): formula C36H38O8, charge 0, mass 598.0; SMILES C=C(C)[C@]12C[C@@H](C)[C@@]34OC(Cc5ccccc5)(O[C@@H]1[C@@H]3C=C(COC(=O)Cc1ccc(O)cc1)C[C@]1(O)C(=O)C(C)=C[C@@H]41)O2; InChIKey WWZMXEIBZCEIFB-BNTGGEEQSA-N; KEGG C09201
Tripdiolide (cpd06097): formula C20H24O7, charge 0, mass 376.0; SMILES CC(C)[C@]12O[C@H]1[C@@H]1O[C@]13[C@]1(O[C@H]1C[C@H]1C4=C(C(=O)OC4)[C@@H](O)C[C@@]13C)[C@@H]2O; InChIKey PUJWFVBVNFXCHZ-SQEQANQOSA-N; synonyms Triptodiolide; KEGG C09202
Gelsemicine (cpd06098): formula C20H27N2O4, charge 1, mass 359.0; SMILES CC[C@H]1[NH2+][C@H]2C[C@@]3(C(=O)N(OC)c4cc(OC)ccc43)[C@H]3C[C@@H]1[C@@H]2CO3; InChIKey RIHQHYIWKHVLRH-XKTBTPLDSA-O; KEGG C09203
Triptolide (cpd06099): formula C20H24O6, charge 0, mass 360.0; SMILES CC(C)[C@]12O[C@H]1[C@@H]1O[C@]13[C@]1(O[C@H]1C[C@H]1C4=C(CC[C@@]13C)C(=O)OC4)[C@@H]2O; InChIKey DFBIRQPKNDILPW-CIVMWXNOSA-N; KEGG C09204
Zoapatanol (cpd06100): formula C20H34O4, charge 0, mass 338.0; SMILES CC(C)=CCC(=O)[C@H](C)CCC[C@]1(C)OC/C(=C/CO)CC[C@H]1O; InChIKey XRDHAXIOHKTIGF-JECBFZOVSA-N; KEGG C09205
Gelsemine (cpd06102): formula C20H23N2O2, charge 1, mass 322.0; SMILES C=C[C@@]12C[NH+](C)[C@H]3[C@@H]1[C@@]1(C(=O)Nc4ccccc41)[C@H]1CC2[C@@H]3CO1; InChIKey NFYYATWFXNPTRM-ICFOCEFXSA-O; KEGG C09207
Haplophytine (cpd06103): formula C37H41N4O7, charge 1, mass 652.0; SMILES COc1c([C@@]23CCN(C)[C@]4(CCC(=O)N4c4c(O)cccc42)C3=O)cc2c(c1OC)N(C)[C@@H]1C=C[C@@]34CCC[NH+]5CC[C@@]21[C@]53OC(=O)C4; InChIKey SFSFAWRKKRGBKI-ZLEWMSNTSA-O; KEGG C09208
Harman (cpd06104): formula C12H11N2, charge 1, mass 182.0; SMILES Cc1[nH+]ccc2c1[nH]c1ccccc12; InChIKey PSFDQSOCUJVVGF-UHFFFAOYSA-O; synonyms 1-methyl-2-carboline; aribin; aribine; locuturine; KEGG C09209; MetaCyc CPD66-92; reaction: Tryptamine => Harman (rxn12127)
Hodgkinsine (cpd06106): formula C33H39N6, charge 1, mass 518.0; SMILES CN1CC[C@]2([C@@]34CCN(C)[C@@H]3Nc3ccccc34)c3cccc([C@]45CC[NH+](C)[C@H]4Nc4ccccc45)c3N[C@H]12; InChIKey DPVWJPVYOXKFRQ-BDMNMGLZSA-O; KEGG C09211
11-Hydroxycanthin-6-one (cpd06107): formula C14H8N2O2, charge 0, mass 236.0; SMILES O=c1cccc2c1c1cc[nH]c3ccc(=O)n2c31; InChIKey IZNXKZBIIFOWPU-UHFFFAOYSA-N; KEGG C09212
Lenticin (cpd06108): formula C14H18N2O2, charge 0, mass 246.0; SMILES C[N+](C)(C)[C@@H](Cc1c[nH]c2ccccc12)C(=O)[O-]; InChIKey AOHCBEAZXHZMOR-ZDUSSCGKSA-N; synonyms Hypaphorine; KEGG C09213
Ibogaine (cpd06109): formula C20H27N2O, charge 1, mass 311.0; SMILES CC[C@H]1C[C@H]2C[C@H]3c4[nH]c5ccc(OC)cc5c4CC[NH+](C2)[C@@H]13; InChIKey HSIBGVUMFOSJPD-NXWOVTFFSA-O; KEGG C09214; MetaCyc CPD-21566
Ibogamine (cpd06110): formula C19H25N2, charge 1, mass 281.0; SMILES CC[C@H]1C[C@H]2C[C@H]3c4[nH]c5ccccc5c4CC[NH+](C2)[C@@H]13; InChIKey LRLCVRYKAFDXKU-DYIBVVGTSA-O; KEGG C09215
Daphnoretin (cpd06111): formula C19H12O7, charge 0, mass 352.0; SMILES COc1cc2cc(Oc3ccc4ccc(=O)oc4c3)c(=O)oc2cc1O; InChIKey JRHMMVBOTXEHGJ-UHFFFAOYSA-N; KEGG C09216
Isoajmaline (cpd06112): formula C20H27N2O2, charge 1, mass 327.0; SMILES CC[C@@H]1[C@@H]2C[C@H]3[C@@H]4[NH+](C)c5ccccc5[C@]45C[C@@H](C2[C@H]5O)N3[C@H]1O; InChIKey CJDRUOGAGYHKKD-VDBHQIAXSA-O; KEGG C09217
Vinrosidine (cpd06113): formula C46H60N4O9, charge 2, mass 811.0; SMILES CC[C@@]1(O)C[C@H]2C[NH+](CCc3c([nH]c4ccccc34)[C@@](C(=O)OC)(c3cc4c(cc3OC)N(C)[C@H]3[C@@](O)(C(=O)OC)[C@H](OC(C)=O)[C@]5(CC)C=CC[NH+]6CC[C@]43[C@@H]65)C2)C1; InChIKey JXLYSJRDGCGARV-DVOOFMKJSA-P; synonyms Leurosidine; KEGG C09218
Leurosine (cpd06114): formula C46H58N4O9, charge 2, mass 809.0; SMILES CC[C@]12C[NH+]3CCc4c([nH]c5ccccc45)[C@@](C(=O)OC)(c4cc5c(cc4OC)N(C)[C@H]4[C@@](O)(C(=O)OC)[C@H](OC(C)=O)[C@]6(CC)C=CC[NH+]7CC[C@]54[C@@H]76)C[C@H](C3)[C@H]1O2; InChIKey LPGWZGMPDKDHEP-HLTPFJCJSA-P; synonyms Vinleurosine; KEGG C09219
Mahanimbine (cpd06115): formula C23H25NO, charge 0, mass 331.0; SMILES CC(C)=CCCC1(C)C=Cc2c(c(C)cc3c2[nH]c2ccccc23)O1; InChIKey HTNVFUBCWIYPJN-UHFFFAOYSA-N; synonyms (+)-3,11-Dihydro-3,5-dimethyl-3-(4-methyl-3-pentenyl)pyrano[3,2-a]carbazole; KEGG C09220
Melosatin A (cpd06116): formula C21H23NO4, charge 0, mass 353.0; SMILES COc1cc(C=CCCCc2ccccc2)c2c(O)c(O)[nH]c2c1OC; InChIKey CPHKSMRVMFWMKR-UHFFFAOYSA-N; KEGG C09221
Melosatin B (cpd06117): formula C19H19NO2, charge 0, mass 293.0; SMILES Oc1[nH]c2cccc(C=CCCCc3ccccc3)c2c1O; InChIKey ZARPZROXCBXHFM-UHFFFAOYSA-N; KEGG C09222
Mesembrenone (cpd06118): formula C17H22NO3, charge 1, mass 287.0; SMILES COc1ccc([C@@]23C=CC(=O)C[C@@H]2[NH+](C)CC3)cc1OC; InChIKey HDNHBCSWFYFPAN-IRXDYDNUSA-O; KEGG C09223
Mesembrine (cpd06119): formula C17H24NO3, charge 1, mass 289.0; SMILES COc1ccc([C@@]23CCC(=O)C[C@@H]2[NH+](C)CC3)cc1OC; InChIKey DAHIQPJTGIHDGO-IRXDYDNUSA-O; KEGG C09224
Mesembrinol (cpd06120): formula C17H26NO3, charge 1, mass 291.0; SMILES COc1ccc([C@@]23CC[C@@H](O)C[C@@H]2[NH+](C)CC3)cc1OC; InChIKey KPMLOZVRLWHOBN-COXVUDFISA-O; KEGG C09225
Mitragynine (cpd06121): formula C23H31N2O4, charge 1, mass 398.0; SMILES CC[C@@H]1C[NH+]2CCc3c([nH]c4cccc(OC)c34)[C@@H]2C[C@@H]1/C(=C\OC)C(=O)OC; InChIKey LELBFTMXCIIKKX-QVRQZEMUSA-O; KEGG C09226
Mitraphylline (cpd06122): formula C21H25N2O4, charge 1, mass 368.0; SMILES COC(=O)C1=CO[C@@H](C)[C@H]2C[NH+]3CC[C@]4(C(=O)Nc5ccccc54)[C@@H]3C[C@H]12; InChIKey JMIAZDVHNCCPDM-DAFCLMLCSA-O; KEGG C09227
Murrayanine (cpd06123): formula C14H11NO2, charge 0, mass 225.0; SMILES COc1cc(C=O)cc2c1[nH]c1ccccc12; InChIKey FWNZQNAJETXQPP-UHFFFAOYSA-N; synonyms 9H-Carbazole-3-carboxaldehyde, 1-methoxy-; KEGG C09228
Ochrolifuanine A (cpd06124): formula C29H36N4, charge 2, mass 438.0; SMILES CC[C@H]1C[NH+]2CCc3c([nH]c4ccccc34)[C@@H]2C[C@@H]1C[C@H]1[NH2+]CCc2c1[nH]c1ccccc21; InChIKey BYHWAEAVIGYEBJ-QJTMEEEXSA-P; synonyms 16-[(1R)-2,3,4,9-Tetrahydro-1H-pyrido[3,4-b]indol-1-yl]-17-norcorynan; KEGG C09229
Olivacine (cpd06125): formula C17H14N2, charge 0, mass 246.0; SMILES Cc1[nH]ccc2c(C)c3nc4ccccc4c3cc12; InChIKey WBGUTGOSUBJTJZ-UHFFFAOYSA-N; KEGG C09230
Perlolyrine (cpd06126): formula C16H12N2O2, charge 0, mass 264.0; SMILES OCc1ccc(-c2nccc3c2[nH]c2ccccc23)o1; InChIKey KFUCYPGCMLPUMT-UHFFFAOYSA-N; KEGG C09231
Physovenine (cpd06127): formula C14H18N2O3, charge 0, mass 262.0; SMILES CNC(=O)Oc1ccc2c(c1)[C@]1(C)CCO[C@@H]1N2C; InChIKey LXTKNVLLWOLCOV-JSGCOSHPSA-N; KEGG C09232
Psychotridine (cpd06128): formula C55H63N10, charge 1, mass 862.0; SMILES CN1CCC2(c3cccc4c3NC3N(C)CCC43c3cccc4c3NC3N(C)CCC43C34CCN(C)C3Nc3c(C56CC[NH+](C)C5Nc5ccccc56)cccc34)c3ccccc3NC12; InChIKey DVJSMVZSIBHXAO-UHFFFAOYSA-O; KEGG C09233
Quadrigemine A (cpd06129): formula C44H51N8, charge 1, mass 690.0; SMILES CN1CCC2(c3cccc4c3NC3N(C)CCC43C34CCN(C)C3Nc3c(C56CC[NH+](C)C5Nc5ccccc56)cccc34)c3ccccc3NC12; InChIKey XRCKDTICIIHERM-UHFFFAOYSA-O; KEGG C09234
Quebrachamine (cpd06130): formula C19H27N2, charge 1, mass 283.0; SMILES CC[C@@]12CCC[NH+](CCc3c([nH]c4ccccc34)CC1)C2; InChIKey FDNDLNFGITWTOZ-LJQANCHMSA-O; synonyms (-)-Quebrachamine; KEGG C09235
Rhyncophylline (cpd06131): formula C22H29N2O4, charge 1, mass 384.0; SMILES CC[C@H]1C[NH+]2CC[C@]3(C(=O)Nc4ccccc43)[C@@H]2C[C@@H]1/C(=C\OC)C(=O)OC; InChIKey DAXYUDFNWXHGBE-KAXDATADSA-O; synonyms Rhynchophylline; KEGG C09236
Roxburghine B (cpd06132): formula C31H32N4O2, charge 0, mass 492.0; SMILES COC(=O)C1=CN2CCc3c([nH]c4ccccc34)[C@@]2(C)[C@@H]2CN3CCc4c([nH]c5ccccc45)[C@H]3C[C@H]12; InChIKey SHKMVIVFLHPOSB-TVRWTGHXSA-N; KEGG C09237
Rutecarpine (cpd06133): formula C18H13N3O, charge 0, mass 287.0; SMILES O=c1c2ccccc2nc2n1CCc1c-2[nH]c2ccccc12; InChIKey ACVGWSKVRYFWRP-UHFFFAOYSA-N; synonyms Rutaecarpine; KEGG C09238
Sempervirine (cpd06135): formula C19H16N2, charge 0, mass 273.0; SMILES c1ccc2c3ccn4cc5c(cc4c-3nc2c1)CCCC5; InChIKey UQVUEULZDJRMJR-UHFFFAOYSA-N; KEGG C09240
Tabernamine (cpd06137): formula C40H49N4O2, charge 1, mass 618.0; SMILES C/C=C1/CN(C)[C@@H]2Cc3c([nH]c4ccccc34)[C@@H](c3ccc4c5c([nH]c4c3)[C@@H]3C[C@@H]4C[C@H](CC)[C@@H]3[NH+](CC5)C4)C[C@H]1C2C(=O)OC; InChIKey MTARGWPMLJBYNG-OHLRIDSASA-O; KEGG C09242
Tetrahydroharmine (cpd06138): formula C13H17N2O, charge 1, mass 216.0; SMILES COc1ccc2c3c([nH]c2c1)[C@@H](C)[NH2+]CC3; InChIKey ZXLDQJLIBNPEFJ-MRVPVSSYSA-O; KEGG C09243; reaction: 2 H+ + Harmaline => Tetrahydroharmine (rxn12130)
Thienodolin (cpd06140): formula C11H7ClN2OS, charge 0, mass 250.0; SMILES NC(=O)c1cc2c([nH]c3cc(Cl)ccc32)s1; InChIKey LREDECYEGMWOAR-UHFFFAOYSA-N; KEGG C09245
Toxiferine I (cpd06141): formula C40H46N4O2, charge 2, mass 614.0; SMILES C[N@@+]12CC[C@@]34c5ccccc5N5/C=C6/[C@H]7C[C@H]8[C@@]9(CC[N@@+]8(C)C/C7=C/CO)c7ccccc7N(/C=C(/[C@@H](C[C@@H]31)/C(=C\CO)C2)[C@H]54)[C@@H]69; InChIKey IIYHWTVUYIYKKG-QQRSFBQTSA-N; synonyms C-Toxiferine I; KEGG C09246
Trichotomine (cpd06142): formula C30H18N4O6, charge -2, mass 530.0; SMILES O=C([O-])[C@@H]1Cc2c([nH]c3ccccc23)C2=C/C(=C3/C=C4c5[nH]c6ccccc6c5C[C@@H](C(=O)[O-])N4C3=O)C(=O)N21; InChIKey LOHPAPKRMNSIDN-GKIAHDCUSA-L; KEGG C09247
Tubulosine (cpd06143): formula C29H39N3O3, charge 2, mass 475.0; SMILES CC[C@H]1C[NH+]2CCc3cc(OC)c(OC)cc3[C@@H]2C[C@@H]1C[C@H]1[NH2+]CCc2c1[nH]c1ccc(O)cc21; InChIKey JRVWIILYWSBUMC-PRUVNFMMSA-P; KEGG C09248; reaction: Tubulosine => Protoemetine (rxn04123)
Usambarensine (cpd06144): formula C29H29N4, charge 1, mass 432.0; SMILES C/C=C1/CN2CCc3c([nH]c4ccccc34)[C@@H]2C[C@@H]1Cc1[nH+]ccc2c1[nH]c1ccccc12; InChIKey VUMZOPMHFVDIMF-NLLHOBBWSA-O; KEGG C09249
Usambarine (cpd06145): formula C30H36N4, charge 2, mass 450.0; SMILES C=C[C@H]1C[NH+]2CCc3c([nH]c4ccccc34)[C@@H]2C[C@@H]1C[C@H]1c2[nH]c3ccccc3c2CC[NH+]1C; InChIKey JICXOAIUPFUZPK-DXBSEXLMSA-P; KEGG C09250